Transport systems of one family in the Transporter Classification Database (Putative transport proteins).

7 TMS protein of 204 aas
  Example: 7 TMS protein of Acidianus hospitalis [Archaea]
  Protein: F4B7R3 - Putative uncharacterized protein - Acidianus hospitalis (strain W1) - 7 TMS

7 TMS protein of 219 aas
  Example: 7 TMS protein of Thermoplasma acidophilum [Archaea]
  Protein: Q9HKB9 - Hypothetical membrane protein - Thermoplasma acidophilum (strain ATCC 25905 / DSM 1728 / JCM 9062 / NBRC 15155 / AMRC-C165) - 7 TMS

7 TMS protein of 266 aas
  Example: 7 TMS protein of Symbiobacterium thermophilum [Firmicutes]
  Protein: Q67MH8 - Putative uncharacterized protein - Symbiobacterium thermophilum (strain T / IAM 14863) - 7 TMS

7 TMS protein of 227 aas
  Example: 7 TMS protein of Thermus thermophilus [Bacteria]
  Protein: Q72HK8 - Uncharacterized protein - Thermus thermophilus (strain HB27 / ATCC BAA-163 / DSM 7039) - 7 TMS

7 TMS protein of 242 aas
  Example: 7 TMS protein of Anaeolinea thermophila [Chloroflexi]
  Protein: E8MZU2 - Hypothetical membrane protein - Anaerolinea thermophila (strain DSM 14523 / JCM 11388 / NBRC 100420 / UNI-1) - 7 TMS

7 TMS protein
  Example: 7 TMS protein of Ktedonobacter racemifer [Chloroflexi]
  Protein: D6TEA1 - Uncharacterized protein - Ktedonobacter racemifer DSM 44963 - 7 TMS

Pyocin M4, PaeM4, a Colicin M, with a DxYDx5HR motif. It has an N-terminal receptor domain, a central translocation domain that transports the protein across the membrane, and a C-terminal toxin domain. The heme receptor, HxuC (PA1302), serves as a PaeM4 target at the cellular surface (Ghequire and Öztürk 2018).
  Example: Pyocin M4 of Pseudomonas aeruginosa
  Protein: ERY59289 - ERY59289.1 hypothetical protein Q057_04090 - Pseudomonas aeruginosa BL03 - 6 TMS

Uncharacterized Colicin M-type (ColM) protein of 218 aas
  Example: ColM protein of Pseudomonas putida
  Protein: WP_075806223.1 - hypothetical protein - Pseudomonas putida - 5 TMS

Uncharacterized protein (putative colicin M) of 229 aas and 6 TMSs.
  Example: UP of Microbulbifer variabilis
  Protein: WP_020413055.1 - hypothetical protein - Microbulbifer variabilis - 6 TMS

This is The Uncharacterized 7 TMS Archaeal/Bacterial Protein (7-ABP) Family (TC 9.B.151).